# DEGS1, delta(4)-desaturase, sphingolipid 1 (Macaca mulatta)

Lipid-related gene in the LIPID MAPS Proteome Database (LMP014000). Gene ID 702128. UniProt F6PPX9.

Map Location: chromosome:1
KEGG pathways: Ceramide biosynthesis; Metabolic pathways; Sphingolipid metabolism; Sphingosine biosynthesis
GO function: oxidoreductase activity, acting on paired donors, with incorporation or reduction of molecular oxygen (IEA)
GO process: sphingolipid biosynthetic process (IEA)
GO component: integral component of membrane (IEA)
Domains: Fatty acid desaturase, type 1; Sphingolipid delta4-desaturase; Sphingolipid delta4-desaturase, N-terminal